Ortholog: quinone-reactive Ni/Fe-hydrogenase large subunit
KEGG ortholog K05922
Symbol: hydB
EC: 1.12.5.1

## Functional classification
KEGG Orthology (KO) > Not Included in Pathway or Brite > Unclassified: metabolism > Enzymes with EC numbers
Enzymes > 1. Oxidoreductases > 1.12  Acting on hydrogen as donor > 1.12.5  With a quinone or similar compound as acceptor > 1.12.5.1  hydrogen:quinone oxidoreductase

## Cross-references
COG: COG0374
GO: 0047067

## References
Dross F et al. The quinone-reactive Ni/Fe-hydrogenase of Wolinella succinogenes. Eur J Biochem 206:93-102 (1992) PMID:1587288
